Organism: Homo sapiens
Source: DisGeNet, disease

Members (16):
- ADAMTSL2, BCL2, COL11A1, COL2A1, COL9A1, DLL3, FLNA, FLT1, GLB1, HSPG2, KDR, LRP5, SOST, TRAPPC2, TRPV4, VEGFA

Category: Van Buchem disease